Curated chemical-gene interactions, Comparative Toxicogenomics Database
Organism: Oryctolagus cuniculus

Effects on cell and tissue processes:
- Calcium inhibits the reaction [the compound results in increased negative regulation of sequestering of calcium ion], in Muscle, Skeletal, Sarcoplasmic Reticulum, Intracellular Membranes (PMID 7673132)
- Magnesium inhibits the reaction [the compound results in increased negative regulation of sequestering of calcium ion], in Muscle, Skeletal, Sarcoplasmic Reticulum, Intracellular Membranes (PMID 7673132)
- Potassium inhibits the reaction [the compound results in increased negative regulation of sequestering of calcium ion], in Muscle, Skeletal, Sarcoplasmic Reticulum, Intracellular Membranes (PMID 7673132)
- Thapsigargin inhibits the reaction [the compound results in increased negative regulation of sequestering of calcium ion], in Muscle, Skeletal, Sarcoplasmic Reticulum, Intracellular Membranes (PMID 7673132)
- the compound results in increased negative regulation of sequestering of calcium ion, in Muscle, Skeletal, Sarcoplasmic Reticulum, Intracellular Membranes (PMID 7673132)

Compound: Trifluoperazine (MeSH D014268)
